Reaction: UDP (MNXM1102128) + Core oligosaccharide lipid A with laurate (MNXM148996) = UDP-alpha-D-galactose (MNXM1104754) + R1 galactosyl glucosyl glucosyl glucosyl inner core oligosaccharide lipid A with laurate (MNXM148500)
Not balanced or not checked.

The same reaction in each source database:
- BiGG: H+ + UDP C9H11N2O12P2 + Core oligosaccharide lipid A with laurate C159H256N2O88P4 = UDPgalactose + R1 galactosyl glucosyl glucosyl glucosyl inner core oligosaccharide lipid A with laurate C153H246N2O83P4

Names: Galactosyltransferase II LPS R1 core synthesis

Source identifiers: BiGG GALR1TRB2
MetaNetX MNXR100007
